Relations of Homo sapiens LINC01111 in Comparative Toxicogenomics Database, through Pathway Commons
This database curates links between chemicals and genes. Its gene-to-gene pairs are inferred by rule, often only because both genes are linked to the same chemical, so the cited papers may not show a direct effect.

LINC01111 has its state changed by AQP7 [PMID 11972053, 32406909]; AQP9 [PMID 11972053, 19341753, 32406909]; AS3MT [PMID 28537708, 32406909]; CTSL [PMID 23968587, 32406909]; GSTO1 [PMID 16930657, 32406909]; PNP [PMID 12928150, 19248796, 32406909]; SLCO1B1 [PMID 16479312, 32406909].
LINC01111 is affected by Didecyldimethylammonium [PMID 32763356]; arsenite(3-) [PMID 32406909]; bisphenol A [PMID 27685785].
LINC01111 is in a complex with G3BP1.